Pathway figure: The purine biosynthetic pathway
Paper: Structural Biology of the Purine Biosynthetic Pathway. Yang Zhang, et al. Cell Mol Life Sci. ;65(23):3699-3724. PMC2596281, F2
Possible Homo sapiens genes, matched automatically to the figure's text: S100A6, WDTC1, PURB, BRAP, ATIC

Caption: The purine biosynthetic pathway. Steps 1–10 define the original pathway worked out by Buchanan. Steps 3a, 4a, 6a, 6b, 9a and 10a represent variations of the pathway found in other organisms.
